stellatic aldehyde (cpd34034) in ModelSEED biochemistry

formula C25H38O, charge 0, mass 354.575; SMILES C=C(C)[C@H]1CC[C@]2(C)[C@@H]1CC[C@]1(C)C/C=C(\C=O)CC/C=C(\C)CC[C@H]12; InChIKey LMNFYMYCUVJKKK-GXMWUZMMSA-N

MetaCyc CPD-18555

Formed in:
- O2 + Reduced flavin + stellatic alcohol <=> 2 H2O + H+ + Flavin + stellatic aldehyde (rxn41269)
Consumed in:
- O2 + Reduced flavin + stellatic aldehyde <=> H2O + 2 H+ + Flavin + stellatate (rxn43282)